Organism: Homo sapiens
Category: Metabolic

Summary
Metabolites of Prednisolone phosphate are predicted with biotransformer.

Proteins
Cytochrome P450 3A4 (CYP3A4, P08684)

Compounds and other labels in the diagram
Liver; Phosphate; Prednisolone

References
PMID 35536252

Pathway: Prednisolone phosphate Predicted Metabolism Pathway new (PW176121)